GLRA2 (glycine receptor, alpha 2)
Signalling relations curated in SPIKE. Organism: Homo sapiens.

- Interacts with: GPR108 (IP) [PMID 16169070]; BAG6 (IP) [PMID 16169070, 16713569]; PSD (IP) [PMID 16169070]